Organism: Homo sapiens
Source: CellChatDB v2

Ligand -> receptor pairs (+ joins subunits):
1. SELPLG -> SELE (cell-cell contact)
2. SELPLG -> SELL (cell-cell contact; PMID 8892633, 8896607)
3. SELPLG -> SELP (cell-cell contact; PMID 19118202, 9829984)

Ligand-side genes: SELPLG (P-selectin glycoprotein ligand 1)
Receptor genes: SELE (E-selectin); SELL (L-selectin); SELP (P-selectin)

Signalling family: SELPLG signalling